U6 snRNA-associated Sm-like protein LSm8
KEGG ortholog K12627
Symbol: LSM8

## Pathways
- RNA degradation (map03018)
- Spliceosome (map03040)

## Functional classification
- KEGG Orthology (KO) > Brite Hierarchies > Protein families: genetic information processing > Messenger RNA biogenesis
- KEGG Orthology (KO) > Brite Hierarchies > Protein families: genetic information processing > Spliceosome
- Messenger RNA biogenesis > Eukaryotic type > mRNA surveillance and transport factors > mRNA cycle factors > P-body specific factors
- Messenger RNA biogenesis > Eukaryotic type > mRNA degradation factors > 5'-3' decay > Lsm complex
- Spliceosome > Complex B > U4/U6.U5 tri-snRNP components > LSm proteins

## Genes in model organisms
- Homo sapiens (human): LSM8
- Mus musculus (house mouse): Lsm8
- Drosophila melanogaster (fruit fly): CG2021
- Caenorhabditis elegans (nematode): lsm-8
- Saccharomyces cerevisiae (budding yeast): LSM8
- Arabidopsis thaliana (thale cress): LSM8
- Rattus norvegicus (rat): Lsm8
- Danio rerio (zebrafish): lsm8
- Schizosaccharomyces pombe (fission yeast): lsm8
- Oryza sativa japonica (Japanese rice): 4339810

## References
- Kufel J et al. Nuclear pre-mRNA decapping and 5' degradation in yeast require the Lsm2-8p complex. Mol Cell Biol 24:9646-57 (2004) doi:10.1128/MCB.24.21.9646-9657.2004
